Pathway figure: T‐cell exhaustion pathway genes identified from mapping of metabolic syndrome (MetS)‐correlated module genes
Paper: T‐Cell Signaling Pathways, Including Exhaustion, Predominate in Unhealthy Visceral and Subcutaneous Adipose Tissues. Sobha Puppala, et al. Obesity (Silver Spring). 2026 Jan 28;34(3). PMC12933232, F3
Text mining of the figure suggests these Homo sapiens genes: ZAP70, APC, CD80, CD274, CD86, PDCD1LG2, TNFRSF14, CD28, PDCD1, PDK1, JAK1, LGALS9, VEGFA, TGFB1, PTPN6, CTLA4, PRKCQ, MTOR, STAT1, STAT2, IRF9, IRF4, MGAT5, SMAD3, SMAD2, HAVCR2, FOXP1, BCL6, PROM1

Caption: T‐cell exhaustion pathway genes identified from mapping of metabolic syndrome (MetS)‐correlated module genes. Genes identified in subcutaneous adipose tissue (SAT) and in visceral adipose tissue (VAT). Genes with red fill are overlap of genes between VAT and SAT. Genes with green fill are SAT genes and genes with purple fill are VAT. All genes were positively correlated with MetS scores and predicted to be activated. Both the overlap of genes between VAT and SAT and the number of genes within the T‐cell exhaustion pathway are high. Depot‐specific differences in genes within this pathway are noted in Table 5
